RHEA:14329: phosphoserine transaminase

Enzyme classification: EC 2.6.1.52, phosphoserine transaminase
Equation: O-phospho-L-serine + 2-oxoglutarate = 3-phosphooxypyruvate + L-glutamate
Participants:
- O-phospho-L-serine [O-phosphonato-L-serine(2−)]: CHEBI:57524; formula C3H6NO6P, charge -2; SMILES [NH3+][C@@H](COP(=O)([O-])[O-])C(=O)[O-]
- 2-oxoglutarate [2-oxoglutarate(2−)]: CHEBI:16810; formula C5H4O5, charge -2; SMILES O=C([O-])CCC(=O)C(=O)[O-]
- 3-phosphooxypyruvate [3-phosphonatooxypyruvate(3−)]: CHEBI:18110; formula C3H2O7P, charge -3; SMILES O=C([O-])C(=O)COP(=O)([O-])[O-]
- L-glutamate [L-glutamate(1−)]: CHEBI:29985; formula C5H8NO4, charge -1; SMILES [NH3+][C@@H](CCC(=O)[O-])C(=O)[O-]
Reaction SMILES (left to right): [NH3+][C@@H](COP(=O)([O-])[O-])C(=O)[O-].O=C([O-])CCC(=O)C(=O)[O-]>>O=C([O-])C(=O)COP(=O)([O-])[O-].[NH3+][C@@H](CCC(=O)[O-])C(=O)[O-]
Status: approved, chemically balanced.
Gene Ontology function: GO:0004648 O-phospho-L-serine:2-oxoglutarate transaminase activity
Cross-references: Reactome R-HSA-977333.4; EcoCyc PSERTRANSAM-RXN; MetaCyc PSERTRANSAM-RXN; KEGG R04173

Enzymes curated in Swiss-Prot (273 proteins, 272 organisms):
- Arabidopsis thaliana (Mouse-ear cress): PSAT1, Phosphoserine aminotransferase 1, chloroplastic (Q96255; experimental; PMID:16289358, PMID:9881164); PSAT2, Phosphoserine aminotransferase 2, chloroplastic (Q9SHP0)
- Escherichia coli (strain K12): serC, Phosphoserine aminotransferase (P23721; experimental; PMID:8706854)
- Homo sapiens (Human): PSAT1, Phosphoserine aminotransferase (Q9Y617; physiological direction right-to-left; experimental; PMID:36851825, PMID:37627284, PMID:40281343)
- Niallia circulans (Bacillus circulans): serC, Phosphoserine aminotransferase (Q59196; experimental; PMID:8695645)
- Saccharomyces cerevisiae (strain ATCC 204508 / S288c) (Baker's yeast): SER1, Phosphoserine aminotransferase (P33330; experimental; PMID:1326413)
- Spinacia oleracea (Spinach): PSA, Phosphoserine aminotransferase, chloroplastic (P52877; experimental; PMID:9037153)
- Acidithiobacillus ferrooxidans (strain ATCC 23270 / DSM 14882 / CIP 104768 / NCIMB 8455) (Ferrobacillus ferrooxidans (strain ATCC 23270)): serC, Phosphoserine aminotransferase (B7J6V1; by sequence model)
- Acidithiobacillus ferrooxidans (strain ATCC 53993 / BNL-5-31) (Leptospirillum ferrooxidans (ATCC 53993)): serC, Phosphoserine aminotransferase (B5EPR5; by sequence model)
- Acinetobacter baumannii (strain AB0057): serC, Phosphoserine aminotransferase (B7I5D6; by sequence model)
- Acinetobacter baumannii (strain AB307-0294): serC, Phosphoserine aminotransferase (B7GY87; by sequence model)
- Acinetobacter baumannii (strain ACICU): serC, Phosphoserine aminotransferase (B2HWW3; by sequence model)
- Acinetobacter baumannii (strain ATCC 17978 / DSM 105126 / CIP 53.77 / LMG 1025 / NCDC KC755 / 5377): serC, Phosphoserine aminotransferase (A3M7Z0; by sequence model)
- Acinetobacter baylyi (strain ATCC 33305 / BD413 / ADP1): serC, Phosphoserine aminotransferase (Q6F961; by sequence model)
- Albidiferax ferrireducens (strain ATCC BAA-621 / DSM 15236 / T118) (Rhodoferax ferrireducens): serC, Phosphoserine aminotransferase (Q21Y51; by sequence model)
- Aliivibrio fischeri (strain ATCC 700601 / ES114) (Vibrio fischeri): serC, Phosphoserine aminotransferase (Q5E6F2; by sequence model)
- Aliivibrio fischeri (strain MJ11) (Vibrio fischeri): serC, Phosphoserine aminotransferase (B5FCJ8; by sequence model)
- Alkalihalobacillus alcalophilus (Bacillus alcalophilus): serC, Phosphoserine aminotransferase (Q9RME2)
- Aromatoleum aromaticum (strain DSM 19018 / LMG 30748 / EbN1) (Azoarcus sp. (strain EbN1)): serC, Phosphoserine aminotransferase (Q5P7U7; by sequence model)
- Azobacteroides pseudotrichonymphae genomovar. CFP2: serC, Phosphoserine aminotransferase (B6YQL2; by sequence model)
- Azotobacter vinelandii (strain DJ / ATCC BAA-1303): serC, Phosphoserine aminotransferase (C1DRQ9; by sequence model)
- Bacillus anthracis (strain A0248): serC, Phosphoserine aminotransferase (C3P210; by sequence model)
- Bacillus cereus (strain ATCC 10987 / NRS 248): serC, Phosphoserine aminotransferase (Q734W9; by sequence model)
- Bacillus cereus (strain ATCC 14579 / DSM 31 / CCUG 7414 / JCM 2152 / NBRC 15305 / NCIMB 9373 / NCTC 2599 / NRRL B-3711): serC, Phosphoserine aminotransferase (Q81BC0; by sequence model)
- Bacillus cereus (strain ZK / E33L): serC, Phosphoserine aminotransferase (Q638W1; by sequence model)
- Bacillus subtilis (strain 168): serC, Phosphoserine aminotransferase (P80862)
- Bacillus thuringiensis subsp. konkukian (strain 97-27): serC, Phosphoserine aminotransferase (Q6HGI0; by sequence model)
- Bacteroides fragilis (strain ATCC 25285 / DSM 2151 / CCUG 4856 / JCM 11019 / LMG 10263 / NCTC 9343 / Onslow / VPI 2553 / EN-2): serC, Phosphoserine aminotransferase (Q5LDN9; by sequence model)
- Bacteroides fragilis (strain YCH46): serC, Phosphoserine aminotransferase (Q64UR4; by sequence model)
- Bacteroides thetaiotaomicron (strain ATCC 29148 / DSM 2079 / JCM 5827 / CCUG 10774 / NCTC 10582 / VPI-5482 / E50): serC, Phosphoserine aminotransferase (Q8A8L4; by sequence model)
- Baumannia cicadellinicola subsp. Homalodisca coagulata: serC, Phosphoserine aminotransferase (Q1LTL2; by sequence model)
- Blochmanniella floridana: serC, Phosphoserine aminotransferase (Q7VR40; by sequence model)
- Blochmanniella pennsylvanica (strain BPEN): serC, Phosphoserine aminotransferase (Q492S5; by sequence model)
- Bordetella avium (strain 197N): serC, Phosphoserine aminotransferase (Q2L2T1; by sequence model)
- Bordetella bronchiseptica (strain ATCC BAA-588 / NCTC 13252 / RB50) (Alcaligenes bronchisepticus): serC, Phosphoserine aminotransferase (Q7WGU2; by sequence model)
- Bordetella parapertussis (strain 12822 / ATCC BAA-587 / NCTC 13253): serC, Phosphoserine aminotransferase (Q7W5Z9; by sequence model)
- Bordetella pertussis (strain Tohama I / ATCC BAA-589 / NCTC 13251): serC, Phosphoserine aminotransferase (Q7VZG4; by sequence model)
- Bordetella petrii (strain ATCC BAA-461 / DSM 12804 / CCUG 43448 / CIP 107267 / Se-1111R): serC, Phosphoserine aminotransferase (A9IJI3; by sequence model)
- Buchnera aphidicola subsp. Acyrthosiphon pisum (strain 5A): serC, Phosphoserine aminotransferase (B8D9A2; by sequence model)
- Buchnera aphidicola subsp. Acyrthosiphon pisum (strain APS) (Acyrthosiphon pisum symbiotic bacterium): serC, Phosphoserine aminotransferase (P57397; by sequence model)
- Buchnera aphidicola subsp. Acyrthosiphon pisum (strain Tuc7): serC, Phosphoserine aminotransferase (B8D7K4; by sequence model)
- Buchnera aphidicola subsp. Baizongia pistaciae (strain Bp): serC, Phosphoserine aminotransferase (P59492; by sequence model)
- Buchnera aphidicola subsp. Cinara cedri (strain Cc): serC, Phosphoserine aminotransferase (Q057N5; by sequence model)
- Buchnera aphidicola subsp. Schizaphis graminum (strain Sg): serC, Phosphoserine aminotransferase (P81435; by sequence model)
- Burkholderia ambifaria (strain ATCC BAA-244 / DSM 16087 / CCUG 44356 / LMG 19182 / AMMD) (Burkholderia cepacia (strain AMMD)): serC, Phosphoserine aminotransferase (Q0BH96; by sequence model)
- Burkholderia ambifaria (strain MC40-6): serC, Phosphoserine aminotransferase (B1YV30; by sequence model)
- Burkholderia cenocepacia (strain ATCC BAA-245 / DSM 16553 / LMG 16656 / NCTC 13227 / J2315 / CF5610) (Burkholderia cepacia (strain J2315)): serC, Phosphoserine aminotransferase (B4EB45; by sequence model)
- Burkholderia cenocepacia (strain HI2424): serC, Phosphoserine aminotransferase (A0K5L8; by sequence model)
- Burkholderia lata (strain ATCC 17760 / DSM 23089 / LMG 22485 / NCIMB 9086 / R18194 / 383): serC, Phosphoserine aminotransferase (Q39IG4; by sequence model)
- Burkholderia multivorans (strain ATCC 17616 / 249): serC, Phosphoserine aminotransferase (A9ADV9; by sequence model)
- Burkholderia orbicola (strain AU 1054): serC, Phosphoserine aminotransferase (Q1BY31; by sequence model)
- Burkholderia orbicola (strain MC0-3): serC, Phosphoserine aminotransferase (B1JXR6; by sequence model)
- Burkholderia vietnamiensis (strain G4 / LMG 22486) (Burkholderia cepacia (strain R1808)): serC, Phosphoserine aminotransferase (A4JCH1; by sequence model)
- Caenorhabditis elegans: F26H9.5, Probable phosphoserine aminotransferase (P91856)
- Campylobacter jejuni (strain RM1221): serC, Phosphoserine aminotransferase (Q5HWE5; by sequence model)
- Campylobacter jejuni subsp. doylei (strain ATCC BAA-1458 / RM4099 / 269.97): serC, Phosphoserine aminotransferase (A7H543; by sequence model)
- Campylobacter jejuni subsp. jejuni serotype O:2 (strain ATCC 700819 / NCTC 11168): serC, Phosphoserine aminotransferase (Q9PIH3; by sequence model)
- Campylobacter jejuni subsp. jejuni serotype O:23/36 (strain 81-176): serC, Phosphoserine aminotransferase (A1VY45; by sequence model)
- Campylobacter jejuni subsp. jejuni serotype O:6 (strain 81116 / NCTC 11828): serC, Phosphoserine aminotransferase (A8FKB5; by sequence model)
- Campylobacter lari (strain RM2100 / D67 / ATCC BAA-1060): serC, Phosphoserine aminotransferase (B9KDM7; by sequence model)
- Chromobacterium violaceum (strain ATCC 12472 / DSM 30191 / JCM 1249 / CCUG 213 / NBRC 12614 / NCIMB 9131 / NCTC 9757 / MK): serC, Phosphoserine aminotransferase (Q7NVP1; by sequence model)
- Citrobacter koseri (strain ATCC BAA-895 / CDC 4225-83 / SGSC4696): serC, Phosphoserine aminotransferase (A8AIH6; by sequence model)
- Corynebacterium glutamicum (strain R): serC, Phosphoserine aminotransferase (A4QCG9; by sequence model)
- Coxiella burnetii (strain CbuG_Q212) (Coxiella burnetii (strain Q212)): serC, Phosphoserine aminotransferase (B6J1E0; by sequence model)
- Coxiella burnetii (strain CbuK_Q154) (Coxiella burnetii (strain Q154)): serC, Phosphoserine aminotransferase (B6J893; by sequence model)
- Coxiella burnetii (strain Dugway 5J108-111): serC, Phosphoserine aminotransferase (A9KCT6; by sequence model)
- Coxiella burnetii (strain RSA 331 / Henzerling II): serC, Phosphoserine aminotransferase (A9NC17; by sequence model)
- Coxiella burnetii (strain RSA 493 / Nine Mile phase I): serC, Phosphoserine aminotransferase (Q83E12; by sequence model)
- Cronobacter sakazakii (strain ATCC BAA-894) (Enterobacter sakazakii): serC, Phosphoserine aminotransferase (A7MES8; by sequence model)
- Delftia acidovorans (strain DSM 14801 / SPH-1): serC, Phosphoserine aminotransferase (A9BM04; by sequence model)
- Desulfatibacillum aliphaticivorans: serC, Phosphoserine aminotransferase (B8FLC3; by sequence model)
- Desulfosudis oleivorans (strain DSM 6200 / JCM 39069 / Hxd3) (Desulfococcus oleovorans): serC, Phosphoserine aminotransferase (A9A0A5; by sequence model)
- Desulfotalea psychrophila (strain LSv54 / DSM 12343): serC, Phosphoserine aminotransferase (Q6ALW3; by sequence model)
- Dichelobacter nodosus (strain VCS1703A): serC, Phosphoserine aminotransferase (A5EV80; by sequence model)
- Dictyostelium discoideum (Social amoeba): serC, Probable phosphoserine aminotransferase (Q55CQ6)
- Drosophila melanogaster (Fruit fly): Psat, Phosphoserine aminotransferase (Q9VAN0)
- Ectopseudomonas mendocina (strain ymp) (Pseudomonas mendocina): serC, Phosphoserine aminotransferase (A4XTE7; by sequence model)
- Edwardsiella ictaluri (strain 93-146): serC, Phosphoserine aminotransferase (Q9X4H1)
- Enterobacter sp. (strain 638): serC, Phosphoserine aminotransferase (A4W8S7; by sequence model)
- Erwinia tasmaniensis (strain DSM 17950 / CFBP 7177 / CIP 109463 / NCPPB 4357 / Et1/99): serC, Phosphoserine aminotransferase (B2VC80; by sequence model)
- Escherichia coli (strain 55989 / EAEC): serC, Phosphoserine aminotransferase (B7LD99; by sequence model)
- Escherichia coli (strain ATCC 8739 / DSM 1576 / NBRC 3972 / NCIMB 8545 / WDCM 00012 / Crooks): serC, Phosphoserine aminotransferase (B1IW24; by sequence model)
- Escherichia coli (strain K12 / DH10B): serC, Phosphoserine aminotransferase (B1X847; by sequence model)
- Escherichia coli (strain K12 / MC4100 / BW2952): serC, Phosphoserine aminotransferase (C4ZQ33; by sequence model)
- Escherichia coli (strain SE11): serC, Phosphoserine aminotransferase (B6I8X9; by sequence model)
- Escherichia coli (strain SMS-3-5 / SECEC): serC, Phosphoserine aminotransferase (B1LJV7; by sequence model)
- Escherichia coli (strain UTI89 / UPEC): serC, Phosphoserine aminotransferase (Q1RDV1; by sequence model)
- Escherichia coli O127:H6 (strain E2348/69 / EPEC): serC, Phosphoserine aminotransferase (B7UMZ3; by sequence model)
- Escherichia coli O139:H28 (strain E24377A / ETEC): serC, Phosphoserine aminotransferase (A7ZJZ6; by sequence model)
- Escherichia coli O157:H7: serC, Phosphoserine aminotransferase (Q8XEA7; by sequence model)
- Escherichia coli O157:H7 (strain EC4115 / EHEC): serC, Phosphoserine aminotransferase (B5YT41; by sequence model)
- Escherichia coli O17:K52:H18 (strain UMN026 / ExPEC): serC, Phosphoserine aminotransferase (B7NAQ6; by sequence model)
- Escherichia coli O1:K1 / APEC: serC, Phosphoserine aminotransferase (A1A9I4; by sequence model)
- Escherichia coli O45:K1 (strain S88 / ExPEC): serC, Phosphoserine aminotransferase (B7MHL6; by sequence model)
- Escherichia coli O6:H1 (strain CFT073 / ATCC 700928 / UPEC): serC, Phosphoserine aminotransferase (Q8FJB7; by sequence model)
- Escherichia coli O6:K15:H31 (strain 536 / UPEC): serC, Phosphoserine aminotransferase (Q0TJE6; by sequence model)
- Escherichia coli O7:K1 (strain IAI39 / ExPEC): serC, Phosphoserine aminotransferase (B7NM68; by sequence model)
- Escherichia coli O8 (strain IAI1): serC, Phosphoserine aminotransferase (B7M835; by sequence model)
- Escherichia coli O81 (strain ED1a): serC, Phosphoserine aminotransferase (B7MS22; by sequence model)
- Escherichia coli O9:H4 (strain HS): serC, Phosphoserine aminotransferase (A7ZYL0; by sequence model)
- Escherichia fergusonii (strain ATCC 35469 / DSM 13698 / CCUG 18766 / IAM 14443 / JCM 21226 / LMG 7866 / NBRC 102419 / NCTC 12128 / CDC 0568-73): serC, Phosphoserine aminotransferase (B7LN70; by sequence model)
- Exiguobacterium sp. (strain ATCC BAA-1283 / AT1b): serC, Phosphoserine aminotransferase (C4L432; by sequence model)
- Flavobacterium johnsoniae (strain ATCC 17061 / DSM 2064 / JCM 8514 / BCRC 14874 / CCUG 350202 / NBRC 14942 / NCIMB 11054 / UW101) (Cytophaga johnsonae): serC, Phosphoserine aminotransferase (A5FH28; by sequence model)
- Flavobacterium psychrophilum (strain ATCC 49511 / DSM 21280 / CIP 103535 / JIP02/86): serC, Phosphoserine aminotransferase (A6GXC2; by sequence model)
- Geobacillus kaustophilus (strain HTA426): serC, Phosphoserine aminotransferase (Q5L296; by sequence model)
- Haemophilus ducreyi (strain 35000HP / ATCC 700724): serC, Phosphoserine aminotransferase (Q7VLP0; by sequence model)
- Haemophilus influenzae (strain ATCC 51907 / DSM 11121 / KW20 / Rd): serC, Phosphoserine aminotransferase (P44336; by sequence model)
- Hahella chejuensis (strain KCTC 2396): serC, Phosphoserine aminotransferase (Q2SCF2; by sequence model)
- Halalkalibacterium halodurans (strain ATCC BAA-125 / DSM 18197 / FERM 7344 / JCM 9153 / C-125) (Bacillus halodurans): serC, Phosphoserine aminotransferase (Q9KDM4; by sequence model)
- Hamiltonella defensa subsp. Acyrthosiphon pisum (strain 5AT): serC, Phosphoserine aminotransferase (C4K3B1; by sequence model)
- Herminiimonas arsenicoxydans: serC, Phosphoserine aminotransferase (A4G865; by sequence model)
- Herpetosiphon aurantiacus (strain ATCC 23779 / DSM 785 / 114-95): serC, Phosphoserine aminotransferase (A9B6Q3; by sequence model)
- Histophilus somni (strain 129Pt) (Haemophilus somnus): serC, Phosphoserine aminotransferase (Q0I322; by sequence model)
- Idiomarina loihiensis (strain ATCC BAA-735 / DSM 15497 / L2-TR): serC, Phosphoserine aminotransferase (Q5QZ48; by sequence model)
- Janthinobacterium sp. (strain Marseille) (Minibacterium massiliensis): serC, Phosphoserine aminotransferase (A6T1G7; by sequence model)
- Klebsiella pneumoniae subsp. pneumoniae (strain ATCC 700721 / MGH 78578): serC, Phosphoserine aminotransferase (A6T700; by sequence model)
- Klebsiella variicola (strain 342) (Klebsiella pneumoniae): serC, Phosphoserine aminotransferase (B5XY88; by sequence model)
- Lactiplantibacillus plantarum (strain ATCC BAA-793 / NCIMB 8826 / WCFS1) (Lactobacillus plantarum): serC, Phosphoserine aminotransferase (Q88ZU5; by sequence model)
- Lactobacillus helveticus (strain DPC 4571): serC, Phosphoserine aminotransferase (A8YW78; by sequence model)
- Lactococcus lactis subsp. cremoris (strain MG1363): serC, Phosphoserine aminotransferase (A2RIS2; by sequence model)
- Lactococcus lactis subsp. cremoris (strain SK11): serC, Phosphoserine aminotransferase (Q031D5; by sequence model)
- Lactococcus lactis subsp. lactis (strain IL1403) (Streptococcus lactis): serC, Phosphoserine aminotransferase (Q9CHW5; by sequence model)
- Laribacter hongkongensis (strain HLHK9): serC, Phosphoserine aminotransferase (C1D8N3; by sequence model)
- Legionella pneumophila (strain Corby): serC, Phosphoserine aminotransferase (A5IBR0; by sequence model)
- Legionella pneumophila (strain Lens): serC, Phosphoserine aminotransferase (Q5WWT0; by sequence model)
- Legionella pneumophila (strain Paris): serC, Phosphoserine aminotransferase (Q5X5E7; by sequence model)
- Legionella pneumophila subsp. pneumophila (strain Philadelphia 1 / ATCC 33152 / DSM 7513): serC, Phosphoserine aminotransferase (Q5ZVM2; by sequence model)
- Leptospira biflexa serovar Patoc (strain Patoc 1 / ATCC 23582 / Paris): serC, Phosphoserine aminotransferase (B0SKW4; by sequence model)
- Leptospira biflexa serovar Patoc (strain Patoc 1 / Ames): serC, Phosphoserine aminotransferase (B0SCE2; by sequence model)
- Leptospira interrogans serogroup Icterohaemorrhagiae serovar Lai (strain 56601): serC, Phosphoserine aminotransferase (Q8F930; by sequence model)
- Leptospira interrogans serogroup Icterohaemorrhagiae serovar copenhageni (strain Fiocruz L1-130): serC, Phosphoserine aminotransferase (Q72VI2; by sequence model)
- Leuconostoc mesenteroides subsp. mesenteroides (strain ATCC 8293 / DSM 20343 / BCRC 11652 / CCM 1803 / JCM 6124 / NCDO 523 / NBRC 100496 / NCIMB 8023 / NCTC 12954 / NRRL B-1118 / 37Y): serC, Phosphoserine aminotransferase (Q03W65; by sequence model)
- Limosilactobacillus fermentum (strain NBRC 3956 / LMG 18251) (Lactobacillus fermentum): serC, Phosphoserine aminotransferase (B2GBS2; by sequence model)
- Listeria innocua serovar 6a (strain ATCC BAA-680 / CLIP 11262): serC, Phosphoserine aminotransferase (Q926T3; by sequence model)
- Listeria monocytogenes serotype 4b (strain F2365): serC, Phosphoserine aminotransferase (Q71VT6; by sequence model)
- Listeria monocytogenes serovar 1/2a (strain ATCC BAA-679 / EGD-e): serC, Phosphoserine aminotransferase (Q8Y3L0; by sequence model)
- Lysinibacillus sphaericus (strain C3-41): serC, Phosphoserine aminotransferase (B1HSU6; by sequence model)
- Mannheimia succiniciproducens (strain KCTC 0769BP / MBEL55E): serC, Phosphoserine aminotransferase (Q65S80; by sequence model)
- Marinomonas sp. (strain MWYL1): serC, Phosphoserine aminotransferase (A6VZ92; by sequence model)
- Methanosarcina acetivorans (strain ATCC 35395 / DSM 2834 / JCM 12185 / C2A): serC, Phosphoserine aminotransferase (Q8TNI1; by sequence model)
- Methanosarcina barkeri (strain Fusaro / DSM 804): serC, Phosphoserine aminotransferase (P52878)
- Methanosarcina mazei (strain ATCC BAA-159 / DSM 3647 / Goe1 / Go1 / JCM 11833 / OCM 88) (Methanosarcina frisia): serC, Phosphoserine aminotransferase (Q8PT12; by sequence model)
- Mus musculus (Mouse): Psat1, Phosphoserine aminotransferase (Q99K85; by similarity)
- Mycobacterium avium (strain 104): serC, Putative phosphoserine aminotransferase (A0QBI3; by sequence model)
- Mycobacterium bovis (strain ATCC BAA-935 / AF2122/97): serC, Putative phosphoserine aminotransferase (P63515; by sequence model)
- Mycobacterium leprae (strain TN): serC, Putative phosphoserine aminotransferase (O33062; by sequence model)
- Mycobacterium sp. (strain JLS): serC, Putative phosphoserine aminotransferase (A3Q635; by sequence model)
- Mycobacterium sp. (strain KMS): serC, Putative phosphoserine aminotransferase (A1ULN4; by sequence model)
- Mycobacterium sp. (strain MCS): serC, Putative phosphoserine aminotransferase (Q1B3G6; by sequence model)
- Mycobacterium tuberculosis (strain ATCC 25618 / H37Rv): serC, Phosphoserine aminotransferase (P9WQ73)
- Mycobacterium tuberculosis (strain CDC 1551 / Oshkosh): serC, Phosphoserine aminotransferase (P9WQ72)
- Mycolicibacterium paratuberculosis (strain ATCC BAA-968 / K-10) (Mycobacterium paratuberculosis): serC, Putative phosphoserine aminotransferase (Q742L2; by sequence model)
- Mycolicibacterium vanbaalenii (strain DSM 7251 / JCM 13017 / BCRC 16820 / KCTC 9966 / NRRL B-24157 / PYR-1) (Mycobacterium vanbaalenii): serC, Putative phosphoserine aminotransferase (A1TF55; by sequence model)
- Myxococcus xanthus (strain DK1622): serC, Phosphoserine aminotransferase (Q1D2L9; by sequence model)
- Neisseria gonorrhoeae (strain ATCC 700825 / FA 1090): serC, Phosphoserine aminotransferase (Q5F7A0; by sequence model)
- Neisseria meningitidis serogroup A / serotype 4A (strain DSM 15465 / Z2491): serC, Phosphoserine aminotransferase (O34370; by sequence model)
- Neisseria meningitidis serogroup B (strain ATCC BAA-335 / MC58): serC, Phosphoserine aminotransferase (P57007; by sequence model)
- Neisseria meningitidis serogroup C / serotype 2a (strain ATCC 700532 / DSM 15464 / FAM18): serC, Phosphoserine aminotransferase (A1KV48; by sequence model)
- Nitrosomonas europaea (strain ATCC 19718 / CIP 103999 / KCTC 2705 / NBRC 14298): serC, Phosphoserine aminotransferase (Q820S0; by sequence model)
- Nocardioides sp. (strain ATCC BAA-499 / JS614): serC, Phosphoserine aminotransferase (A1SEM0; by sequence model)
- Oryctolagus cuniculus (Rabbit): PSAT1, Phosphoserine aminotransferase (P10658; by similarity)
- Parabacteroides distasonis (strain ATCC 8503 / DSM 20701 / CIP 104284 / JCM 5825 / NCTC 11152): serC, Phosphoserine aminotransferase (A6L9B7; by sequence model)
- Paraburkholderia phymatum (strain DSM 17167 / CIP 108236 / LMG 21445 / STM815) (Burkholderia phymatum): serC, Phosphoserine aminotransferase (B2JF00; by sequence model)
- Paraburkholderia phytofirmans (strain DSM 17436 / LMG 22146 / PsJN) (Burkholderia phytofirmans): serC, Phosphoserine aminotransferase (B2T637; by sequence model)
- Paracidovorax citrulli (strain AAC00-1) (Acidovorax citrulli): serC, Phosphoserine aminotransferase (A1TSA3; by sequence model)
- Pasteurella multocida (strain Pm70): serC, Phosphoserine aminotransferase (P57881; by sequence model)
- Pectobacterium atrosepticum (strain SCRI 1043 / ATCC BAA-672) (Erwinia carotovora subsp. atroseptica): serC, Phosphoserine aminotransferase (Q6D400; by sequence model)
- Pectobacterium carotovorum subsp. carotovorum (strain PC1): serC, Phosphoserine aminotransferase (C6DF64; by sequence model)
- Phocaeicola vulgatus (strain ATCC 8482 / DSM 1447 / JCM 5826 / CCUG 4940 / NBRC 14291 / NCTC 11154) (Bacteroides vulgatus): serC, Phosphoserine aminotransferase (A6L5A6; by sequence model)
- Photobacterium profundum (strain SS9): serC, Phosphoserine aminotransferase (Q6LPD9; by sequence model)
- Photorhabdus laumondii subsp. laumondii (strain DSM 15139 / CIP 105565 / TT01) (Photorhabdus luminescens subsp. laumondii): serC, Phosphoserine aminotransferase (Q7N6D6; by sequence model)
- Polaromonas naphthalenivorans (strain CJ2): serC, Phosphoserine aminotransferase (A1VR16; by sequence model)
- Polaromonas sp. (strain JS666 / ATCC BAA-500): serC, Phosphoserine aminotransferase (Q12CL3; by sequence model)
- Porphyromonas gingivalis (strain ATCC 33277 / DSM 20709 / CIP 103683 / JCM 12257 / NCTC 11834 / 2561): serC, Phosphoserine aminotransferase (B2RID6; by sequence model)
- Porphyromonas gingivalis (strain ATCC BAA-308 / W83): serC, Phosphoserine aminotransferase (Q7MV30; by sequence model)
- Proteus mirabilis (strain HI4320): serC, Phosphoserine aminotransferase (B4ET24; by sequence model)
- Pseudoalteromonas translucida (strain TAC 125): serC, Phosphoserine aminotransferase (Q3ILA3; by sequence model)
- Pseudomonas aeruginosa (strain ATCC 15692 / DSM 22644 / CIP 104116 / JCM 14847 / LMG 12228 / 1C / PRS 101 / PAO1): serC, Phosphoserine aminotransferase (Q9HZ66; by sequence model)
- Pseudomonas aeruginosa (strain LESB58): serC, Phosphoserine aminotransferase (B7V9J9; by sequence model)
- Pseudomonas aeruginosa (strain UCBPP-PA14): serC, Phosphoserine aminotransferase (Q02PX3; by sequence model)
- Pseudomonas entomophila (strain DSM 28517 / CCUG 61470 / CECT 7985 / L48): serC, Phosphoserine aminotransferase (Q1IDA2; by sequence model)
- Pseudomonas fluorescens (strain SBW25): serC, Phosphoserine aminotransferase (C3K6J5; by sequence model)
- Pseudomonas paraeruginosa (strain DSM 24068 / PA7) (Pseudomonas aeruginosa (strain PA7)): serC, Phosphoserine aminotransferase (A6V2Q8; by sequence model)
- Pseudomonas putida (strain ATCC 47054 / DSM 6125 / CFBP 8728 / NCIMB 11950 / KT2440): serC, Phosphoserine aminotransferase (Q88M07; by sequence model)
- Pseudomonas syringae pv. syringae (strain B728a): serC, Phosphoserine aminotransferase (Q4ZQ94; by sequence model)
- Pseudomonas syringae pv. tomato (strain ATCC BAA-871 / DC3000): serC, Phosphoserine aminotransferase (Q885T5; by sequence model)
- Ralstonia nicotianae (strain ATCC BAA-1114 / GMI1000) (Ralstonia solanacearum): serC, Phosphoserine aminotransferase (Q8Y0Z0; by sequence model)
- Ralstonia pickettii (strain 12J): serC, Phosphoserine aminotransferase (B2U882; by sequence model)
- Rhodococcus jostii (strain RHA1): serC, Phosphoserine aminotransferase (Q0S6R3; by sequence model)
- Rhodococcus opacus (strain B4): serC, Phosphoserine aminotransferase (C1ATN6; by sequence model)
- Rhodopirellula baltica (strain DSM 10527 / NCIMB 13988 / SH1): serC, Phosphoserine aminotransferase (Q7UQL3; by sequence model)
- Ruthia magnifica subsp. Calyptogena magnifica: serC, Phosphoserine aminotransferase (A1AWS0; by sequence model)
- Salmonella agona (strain SL483): serC, Phosphoserine aminotransferase (B5F159; by sequence model)
- Salmonella arizonae (strain ATCC BAA-731 / CDC346-86 / RSK2980): serC, Phosphoserine aminotransferase (A9MHX6; by sequence model)
- Salmonella choleraesuis (strain SC-B67): serC, Phosphoserine aminotransferase (Q57R24; by sequence model)
- Salmonella dublin (strain CT_02021853): serC, Phosphoserine aminotransferase (B5FQ49; by sequence model)
- Salmonella enteritidis PT4 (strain P125109): serC, Phosphoserine aminotransferase (B5QYQ7; by sequence model)
- Salmonella gallinarum: serC, Phosphoserine aminotransferase (P62676; by sequence model)
- Salmonella gallinarum (strain 287/91 / NCTC 13346): serC, Phosphoserine aminotransferase (B5R8J4; by sequence model)
- Salmonella heidelberg (strain SL476): serC, Phosphoserine aminotransferase (B4TD37; by sequence model)
- Salmonella newport (strain SL254): serC, Phosphoserine aminotransferase (B4T141; by sequence model)
- Salmonella paratyphi B (strain ATCC BAA-1250 / SPB7): serC, Phosphoserine aminotransferase (A9N7V7; by sequence model)
- Salmonella paratyphi C (strain RKS4594): serC, Phosphoserine aminotransferase (C0PXU3; by sequence model)
- Salmonella schwarzengrund (strain CVM19633): serC, Phosphoserine aminotransferase (B4TRT8; by sequence model)
- Salmonella typhi: serC, Phosphoserine aminotransferase (P62677; by sequence model)
- Salmonella typhimurium (strain LT2 / SGSC1412 / ATCC 700720): serC, Phosphoserine aminotransferase (P55900; by sequence model)
- Schizosaccharomyces pombe (strain 972 / ATCC 24843) (Fission yeast): SPAC1F12.07, Putative phosphoserine aminotransferase (Q10349)
- Serratia proteamaculans (strain 568): serC, Phosphoserine aminotransferase (A8GCH0; by sequence model)
- Shewanella amazonensis (strain ATCC BAA-1098 / SB2B): serC, Phosphoserine aminotransferase (A1S6D1; by sequence model)
- Shewanella baltica (strain OS155 / ATCC BAA-1091): serC, Phosphoserine aminotransferase (A3D4A1; by sequence model)
- Shewanella baltica (strain OS185): serC, Phosphoserine aminotransferase (A6WNN5; by sequence model)
- Shewanella baltica (strain OS195): serC, Phosphoserine aminotransferase (A9L2Y2; by sequence model)
- Shewanella baltica (strain OS223): serC, Phosphoserine aminotransferase (B8EA90; by sequence model)
- Shewanella denitrificans (strain OS217 / ATCC BAA-1090 / DSM 15013): serC, Phosphoserine aminotransferase (Q12MU6; by sequence model)
- Shewanella frigidimarina (strain NCIMB 400): serC, Phosphoserine aminotransferase (Q081U0; by sequence model)
- Shewanella halifaxensis (strain HAW-EB4): serC, Phosphoserine aminotransferase (B0TT41; by sequence model)
- Shewanella oneidensis (strain ATCC 700550 / JCM 31522 / CIP 106686 / LMG 19005 / NCIMB 14063 / MR-1): serC, Phosphoserine aminotransferase (Q8EEH2; by sequence model)
- Shewanella pealeana (strain ATCC 700345 / ANG-SQ1): serC, Phosphoserine aminotransferase (A8H4A2; by sequence model)
- Shewanella piezotolerans (strain WP3 / JCM 13877): serC, Phosphoserine aminotransferase (B8CMG9; by sequence model)
- Shewanella putrefaciens (strain CN-32 / ATCC BAA-453): serC, Phosphoserine aminotransferase (A4Y757; by sequence model)
- Shewanella sediminis (strain HAW-EB3): serC, Phosphoserine aminotransferase (A8FVN8; by sequence model)
- Shewanella sp. (strain ANA-3): serC, Phosphoserine aminotransferase (A0KWN5; by sequence model)
- Shewanella sp. (strain MR-4): serC, Phosphoserine aminotransferase (Q0HIX3; by sequence model)
- Shewanella sp. (strain MR-7): serC, Phosphoserine aminotransferase (Q0HV09; by sequence model)
- Shewanella sp. (strain W3-18-1): serC, Phosphoserine aminotransferase (A1RJD3; by sequence model)
- Shewanella woodyi (strain ATCC 51908 / MS32): serC, Phosphoserine aminotransferase (B1KF45; by sequence model)
- Shigella boydii serotype 18 (strain CDC 3083-94 / BS512): serC, Phosphoserine aminotransferase (B2TUH4; by sequence model)
- Shigella boydii serotype 4 (strain Sb227): serC, Phosphoserine aminotransferase (Q31YU4; by sequence model)
- Shigella dysenteriae serotype 1 (strain Sd197): serC, Phosphoserine aminotransferase (Q32E24; by sequence model)
- Shigella flexneri: serC, Phosphoserine aminotransferase (Q83LP3; by sequence model)
- Shigella sonnei (strain Ss046): serC, Phosphoserine aminotransferase (Q3Z3L5; by sequence model)
- Shouchella clausii (strain KSM-K16) (Alkalihalobacillus clausii): serC, Phosphoserine aminotransferase (Q5WHT9; by sequence model)
- Sodalis glossinidius (strain morsitans): serC, Phosphoserine aminotransferase (Q2NUB0; by sequence model)
- Stenotrophomonas maltophilia (strain K279a): serC, Phosphoserine aminotransferase (B2FKF0; by sequence model)
- Stenotrophomonas maltophilia (strain R551-3): serC, Phosphoserine aminotransferase (B4SP45; by sequence model)
- Streptococcus agalactiae serotype III (strain NEM316): serC, Phosphoserine aminotransferase (Q8E3Y3; by sequence model)
- Streptococcus mutans serotype c (strain ATCC 700610 / UA159): serC, Phosphoserine aminotransferase (Q8DSV3; by sequence model)
- Streptococcus sanguinis (strain SK36): serC, Phosphoserine aminotransferase (A3CPJ2; by sequence model)
- Streptococcus suis (strain 05ZYH33): serC, Phosphoserine aminotransferase (A4VU42; by sequence model)
- Streptococcus suis (strain 98HAH33): serC, Phosphoserine aminotransferase (A4W0D4; by sequence model)
- Streptococcus thermophilus (strain ATCC BAA-250 / LMG 18311): serC, Phosphoserine aminotransferase (Q5M3A4; by sequence model)
- Streptococcus thermophilus (strain ATCC BAA-491 / LMD-9): serC, Phosphoserine aminotransferase (Q03JH6; by sequence model)
- Streptococcus thermophilus (strain CNRZ 1066): serC, Phosphoserine aminotransferase (Q5LYP0; by sequence model)
- Streptococcus uberis (strain ATCC BAA-854 / 0140J): serC, Phosphoserine aminotransferase (B9DTW4; by sequence model)
- Stutzerimonas stutzeri (Pseudomonas stutzeri): serC, Phosphoserine aminotransferase (Q9RI02; by sequence model)
- Syntrophobacter fumaroxidans (strain DSM 10017 / MPOB): serC, Phosphoserine aminotransferase (A0LK14; by sequence model)
- Thiobacillus denitrificans (strain ATCC 25259 / T1): serC, Phosphoserine aminotransferase (Q3SK88; by sequence model)
- Vesicomyosocius okutanii subsp. Calyptogena okutanii (strain HA): serC, Phosphoserine aminotransferase (A5CWI0; by sequence model)
- Vibrio cholerae serotype O1 (strain ATCC 39315 / El Tor Inaba N16961): serC, Phosphoserine aminotransferase (Q9KSU7; by sequence model)
- Vibrio parahaemolyticus serotype O3:K6 (strain RIMD 2210633): serC, Phosphoserine aminotransferase (Q87QA3; by sequence model)
- Vibrio vulnificus (strain CMCP6): serC, Phosphoserine aminotransferase (Q8D900; by sequence model)
- Vibrio vulnificus (strain YJ016): serC, Phosphoserine aminotransferase (Q7MLH6; by sequence model)
- Wigglesworthia glossinidia brevipalpis: serC, Phosphoserine aminotransferase (Q8D268; by sequence model)
- Xanthomonas campestris pv. campestris (strain 8004): serC, Phosphoserine aminotransferase (Q4UTC9; by sequence model)
- Xanthomonas campestris pv. campestris (strain ATCC 33913 / DSM 3586 / NCPPB 528 / LMG 568 / P 25): serC, Phosphoserine aminotransferase (Q8PA97; by sequence model)
- Xanthomonas campestris pv. campestris (strain B100): serC, Phosphoserine aminotransferase (B0RUW3; by sequence model)
- Xanthomonas citri pv. citri (strain 306): serC, Phosphoserine aminotransferase (Q8PLY7; by sequence model)
- Xanthomonas euvesicatoria pv. vesicatoria (strain 85-10) (Xanthomonas campestris pv. vesicatoria): serC, Phosphoserine aminotransferase (Q3BUZ3; by sequence model)
- Xanthomonas oryzae pv. oryzae (strain KACC10331 / KXO85): serC, Phosphoserine aminotransferase (Q5H079; by sequence model)
- Xanthomonas oryzae pv. oryzae (strain MAFF 311018): serC, Phosphoserine aminotransferase (Q2P354; by sequence model)
- Xanthomonas oryzae pv. oryzae (strain PXO99A): serC, Phosphoserine aminotransferase (B2SJJ1; by sequence model)
- Xenorhabdus nematophila (strain ATCC 19061 / DSM 3370 / CCUG 14189 / LMG 1036 / NCIMB 9965 / AN6): serC, Phosphoserine aminotransferase (Q8RLW0; by sequence model)
- Xylella fastidiosa (strain 9a5c): serC, Phosphoserine aminotransferase (Q9PB19; by sequence model)
- Xylella fastidiosa (strain Temecula1 / ATCC 700964): serC, Phosphoserine aminotransferase (Q87BU0; by sequence model)
- Yersinia enterocolitica serotype O:8 / biotype 1B (strain NCTC 13174 / 8081): serC, Phosphoserine aminotransferase (P19689; by sequence model)
- Yersinia pestis: serC, Phosphoserine aminotransferase (Q8ZGB4; by sequence model)
- Yersinia pestis (strain Pestoides F): serC, Phosphoserine aminotransferase (A4TN19; by sequence model)
- Yersinia pestis bv. Antiqua (strain Angola): serC, Phosphoserine aminotransferase (A9R7I1; by sequence model)
- Yersinia pestis bv. Antiqua (strain Antiqua): serC, Phosphoserine aminotransferase (Q1CA74; by sequence model)
- Yersinia pseudotuberculosis serotype I (strain IP32953): serC, Phosphoserine aminotransferase (Q66CI9; by sequence model)
- Yersinia pseudotuberculosis serotype IB (strain PB1/+): serC, Phosphoserine aminotransferase (B2KA22; by sequence model)
- Yersinia pseudotuberculosis serotype O:1b (strain IP 31758): serC, Phosphoserine aminotransferase (A7FJX0; by sequence model)
- Yersinia pseudotuberculosis serotype O:3 (strain YPIII): serC, Phosphoserine aminotransferase (B1JRE0; by sequence model)

Literature: PMID:14086727, PMID:550422, PMID:8706854, PMID:6022873, PMID:8595869
